Glycogen degradation in Escherichia coli O6:K15:H31 (strain 536 / UPEC)

Class: Glycan degradation

Member: Glycogen debranching enzyme, gene glgX (ECP_3525), UniProt Q0TC28, EC 3.2.1.196
  Hydrolysis of (1->6)-alpha-D-glucosidic linkages to branches with degrees of polymerization of three or four glucose residues in limit dextrin.
  Evidence for the pathway: by sequence model
